Phospholipid metabolism in Nitrobacter winogradskyi (strain ATCC 25391 / DSM 10237 / CIP 104748 / NCIMB 11846 / Nb-255)

Class: Lipid metabolism

Member: Phosphate acyltransferase, gene plsX (Nwi_1406), UniProt Q3SSS4, EC 2.3.1.274
  a fatty acyl-[ACP] + phosphate = an acyl phosphate + holo-[ACP] [RHEA:42292]
  Location: Cytoplasm
  Function: Catalyzes the reversible formation of acyl-phosphate (acyl-PO(4)) from acyl-[acyl-carrier-protein] (acyl-ACP). This enzyme utilizes acyl-ACP as fatty acyl donor, but not acyl-CoA.
  Evidence for the pathway: by sequence model
Member: Glycerol-3-phosphate acyltransferase, gene plsY (Nwi_2009), UniProt Q3SR23, EC 2.3.1.275
  an acyl phosphate + sn-glycerol 3-phosphate = a 1-acyl-sn-glycero-3-phosphate + phosphate [RHEA:34075]
  Location: Cell inner membrane; Multi-pass membrane protein
  Evidence for the pathway: by sequence model
